Organism: Mus musculus

Ligands in cell-cell communication lists:
Lingo1 (Leucine-rich repeat and immunoglobulin-like domain-containing nogo receptor-interacting protein 1): listed by Baccin 2020; most lists have ligand and receptor the other way round; membrane ligand; curators' verdict: not expressed

Receptor: Omg
Protein name: Oligodendrocyte-myelin glycoprotein